ecoli (TOP) (SBML model, repository matthiaskoenig/sbmlutils)

E.coli core DFBA model
Model version: 7
TOP model
Main comp DFBA model by combining fba, update and bounds model with additional kinetics in the top model.
Description
This is a metabolism model of Escherichia coli str. K-12 substr. MG1655 in SBML format.
The content of this model has been carefully created in a manual research effort. This file has been exported from the software COBRApy and further processed with the JSBML-based ModelPolisher application.
Copyright © 2016 The Regents of the University of California.
Redistribution and use of any part of this model from BiGG Models knowledge-base, with or without modification, are permitted provided that the following conditions are met:
Redistributions of this SBML file must retain the above copyright notice, this list of conditions and the following disclaimer.
Redistributions in a different form must reproduce the above copyright notice, this list of conditions and the following disclaimer in the documentation and/or other materials provided with the distribution.
For specific licensing terms about this particular model and regulations of commercial use, see this model in BiGG Models knowledge-base.
References When using content from BiGG Models knowledge-base in your research works, please cite
King ZA, Lu JS, Dräger A, Miller PC, Federowicz S, Lerman JA, Ebrahim A, Palsson BO, and Lewis NE. (2015). BiGG Models: A platform for integrating, standardizing, and sharing genome-scale models. Nucl Acids Res. doi:10.1093/nar/gkv1049

Compartments: bioreactor (size 1)

Species
- Acetate: symbol ac_e; initial 1
- D-Fructose: symbol fru_e; initial 1
- Formate: symbol for_e; initial 1
- L-Malate: symbol mal__L_e; initial 1
- O2: symbol o2_e; initial 1
- Phosphate: symbol pi_e; initial 1
- H+: symbol h_e; initial 1
- Succinate: symbol succ_e; initial 1
- H2O: symbol h2o_e; initial 20
- biomass: symbol X; initial 0.001
- Acetaldehyde: symbol acald_e; initial 1
- D-Lactate: symbol lac__D_e; initial 1
- Fumarate: symbol fum_e; initial 1
- Ethanol: symbol etoh_e; initial 1
- Ammonium: symbol nh4_e; initial 1
- 2-Oxoglutarate: symbol akg_e; initial 1
- L-Glutamine: symbol gln__L_e; initial 10
- L-Glutamate: symbol glu__L_e; initial 1
- CO2: symbol co2_e; initial 1
- Pyruvate: symbol pyr_e; initial 1
- D-Glucose: symbol glc__D_e; initial 20
- dummy_S: initial 0

Reactions
1. EX_ac_e: (nothing) => dummy_S
   rate = 0
2. EX_fru_e: (nothing) => dummy_S
   rate = 0
3. EX_for_e: (nothing) => dummy_S
   rate = 0
4. EX_mal__L_e: (nothing) => dummy_S
   rate = 0
5. EX_o2_e: (nothing) => dummy_S
   rate = 0
6. EX_pi_e: (nothing) => dummy_S
   rate = 0
7. EX_h_e: (nothing) => dummy_S
   rate = 0
8. EX_succ_e: (nothing) => dummy_S
   rate = 0
9. EX_h2o_e: (nothing) => dummy_S
   rate = 0
10. EX_X: (nothing) => dummy_S
   rate = 0
11. EX_acald_e: (nothing) => dummy_S
   rate = 0
12. EX_lac__D_e: (nothing) => dummy_S
   rate = 0
13. EX_fum_e: (nothing) => dummy_S
   rate = 0
14. EX_etoh_e: (nothing) => dummy_S
   rate = 0
15. EX_nh4_e: (nothing) => dummy_S
   rate = 0
16. EX_akg_e: (nothing) => dummy_S
   rate = 0
17. EX_gln__L_e: (nothing) => dummy_S
   rate = 0
18. EX_glu__L_e: (nothing) => dummy_S
   rate = 0
19. EX_co2_e: (nothing) => dummy_S
   rate = 0
20. EX_pyr_e: (nothing) => dummy_S
   rate = 0
21. EX_glc__D_e: (nothing) => dummy_S
   rate = 0

Rules and equations
- pEX_ac_e = EX_ac_e
- pEX_fru_e = EX_fru_e
- pEX_for_e = EX_for_e
- pEX_mal__L_e = EX_mal__L_e
- pEX_o2_e = EX_o2_e
- pEX_pi_e = EX_pi_e
- pEX_h_e = EX_h_e
- pEX_succ_e = EX_succ_e
- pEX_h2o_e = EX_h2o_e
- pEX_X = EX_X
- pEX_acald_e = EX_acald_e
- pEX_lac__D_e = EX_lac__D_e
- pEX_fum_e = EX_fum_e
- pEX_etoh_e = EX_etoh_e
- pEX_nh4_e = EX_nh4_e
- pEX_akg_e = EX_akg_e
- pEX_gln__L_e = EX_gln__L_e
- pEX_glu__L_e = EX_glu__L_e
- pEX_co2_e = EX_co2_e
- pEX_pyr_e = EX_pyr_e
- pEX_glc__D_e = EX_glc__D_e

Parameters
dt = 0.1 3600*second; lb_EX_ac_e = 0 10^-3 mole 3600*second^-1; ub_EX_ac_e = 1000 10^-3 mole 3600*second^-1; lb_EX_fru_e = 0 10^-3 mole 3600*second^-1; ub_EX_fru_e = 1000 10^-3 mole 3600*second^-1; lb_EX_for_e = 0 10^-3 mole 3600*second^-1; ub_EX_for_e = 1000 10^-3 mole 3600*second^-1; lb_EX_mal__L_e = 0 10^-3 mole 3600*second^-1; ub_EX_mal__L_e = 1000 10^-3 mole 3600*second^-1; lb_EX_o2_e = -1000 10^-3 mole 3600*second^-1; ub_EX_o2_e = 1000 10^-3 mole 3600*second^-1; lb_EX_pi_e = -1000 10^-3 mole 3600*second^-1
ub_EX_pi_e = 1000 10^-3 mole 3600*second^-1; lb_EX_h_e = -1000 10^-3 mole 3600*second^-1; ub_EX_h_e = 1000 10^-3 mole 3600*second^-1; lb_EX_succ_e = 0 10^-3 mole 3600*second^-1; ub_EX_succ_e = 1000 10^-3 mole 3600*second^-1; lb_EX_h2o_e = -1000 10^-3 mole 3600*second^-1; ub_EX_h2o_e = 1000 10^-3 mole 3600*second^-1; lb_EX_X = 0 10^-3 mole 3600*second^-1; ub_EX_X = 1000 10^-3 mole 3600*second^-1; lb_EX_acald_e = 0 10^-3 mole 3600*second^-1; ub_EX_acald_e = 1000 10^-3 mole 3600*second^-1; lb_EX_lac__D_e = 0 10^-3 mole 3600*second^-1
ub_EX_lac__D_e = 1000 10^-3 mole 3600*second^-1; lb_EX_fum_e = 0 10^-3 mole 3600*second^-1; ub_EX_fum_e = 1000 10^-3 mole 3600*second^-1; lb_EX_etoh_e = 0 10^-3 mole 3600*second^-1; ub_EX_etoh_e = 1000 10^-3 mole 3600*second^-1; lb_EX_nh4_e = -1000 10^-3 mole 3600*second^-1; ub_EX_nh4_e = 1000 10^-3 mole 3600*second^-1; lb_EX_akg_e = 0 10^-3 mole 3600*second^-1; ub_EX_akg_e = 1000 10^-3 mole 3600*second^-1; lb_EX_gln__L_e = 0 10^-3 mole 3600*second^-1; ub_EX_gln__L_e = 1000 10^-3 mole 3600*second^-1; lb_EX_glu__L_e = 0 10^-3 mole 3600*second^-1
ub_EX_glu__L_e = 1000 10^-3 mole 3600*second^-1; lb_EX_co2_e = -1000 10^-3 mole 3600*second^-1; ub_EX_co2_e = 1000 10^-3 mole 3600*second^-1; lb_EX_pyr_e = 0 10^-3 mole 3600*second^-1; ub_EX_pyr_e = 1000 10^-3 mole 3600*second^-1; lb_EX_glc__D_e = -10 10^-3 mole 3600*second^-1; ub_EX_glc__D_e = 1000 10^-3 mole 3600*second^-1